Pathway figure: New Player in Neuroblastoma: YAP and Its Role in the Neuroblastoma Microenvironment
Paper: A New Player in Neuroblastoma: YAP and Its Role in the Neuroblastoma Microenvironment. Jenny Shim, et al. Cancers (Basel). 2021 Sep;13(18):4650. PMC8472533, F1
Automatic matches of the figure's words to Homo sapiens gene names (unchecked): MST1, SAV1, LATS1
Automatic matches of the figure's words to Mus musculus gene names (unchecked): Mst1, Sav1, Lats1

Caption: YAP/Hippo Signaling Pathway. Adapted from “Hippo Pathway in Mammals” by BioRender.com (2021). Retrieved from https://app.biorender.com/biorender-templates (accessed on 8 September 2021).
